Pathway: L-tryptophan biosynthesis
Organism: Cereibacter sphaeroides (strain KD131 / KCTC 12085) (Rhodobacter sphaeroides)

Class: Amino-acid biosynthesis

Sub-pathway: L-tryptophan from chorismate
Step 2 of 5: Anthranilate phosphoribosyltransferase, gene trpD (RSKD131_0303), UniProt B9KMV1, EC 2.4.2.18
  N-(5-phospho-beta-D-ribosyl)anthranilate + diphosphate = 5-phospho-alpha-D-ribose 1-diphosphate + anthranilate [RHEA:11768]
  Cofactors: Mg(2+)
  Evidence for the pathway: by sequence model
Step 4 of 5: Indole-3-glycerol phosphate synthase, gene trpC (RSKD131_0302), UniProt B9KMV0, EC 4.1.1.48
  1-(2-carboxyphenylamino)-1-deoxy-D-ribulose 5-phosphate + H(+) = (1S,2R)-1-C-(indol-3-yl)glycerol 3-phosphate + CO2 + H2O [RHEA:23476]
  Evidence for the pathway: by sequence model
Step 5 of 5: Tryptophan synthase alpha chain, gene trpA (RSKD131_2198), UniProt B9KMG7, EC 4.2.1.20
  (1S,2R)-1-C-(indol-3-yl)glycerol 3-phosphate + L-serine = D-glyceraldehyde 3-phosphate + L-tryptophan + H2O [RHEA:10532]
  Function: The alpha subunit is responsible for the aldol cleavage of indoleglycerol phosphate to indole and glyceraldehyde 3-phosphate.
  Evidence for the pathway: by sequence model
